adhesion G-protein coupled receptor G6
KEGG ortholog K08463
Symbol: ADGRG6, GPR126

[Diseases]
  Lethal congenital contractural syndrome (H00865)

[Functional classification]
  KEGG Orthology (KO) > Brite Hierarchies > Protein families: metabolism > Peptidases and inhibitors
  KEGG Orthology (KO) > Brite Hierarchies > Protein families: signaling and cellular processes > G protein-coupled receptors
  Peptidases and inhibitors > Mixed peptidases > Family P2
  G protein-coupled receptors > Adhesion receptor family > Others

[Genes in model organisms]
  Homo sapiens (human): ADGRG6
  Mus musculus (house mouse): Adgrg6
  Rattus norvegicus (rat): Adgrg6
  Danio rerio (zebrafish): adgrg6

[References]
  Moriguchi T et al. DREG, a developmentally regulated G protein-coupled receptor containing two conserved proteolytic cleavage sites. Genes Cells 9:549-60 (2004) doi:10.1111/j.1356-9597.2004.00743.x
